Pathway figure: Proposed role for two-pore channels in integrative Ca2+signaling
Paper: Two-pore channels for integrative Ca2+ signaling. Michael X Zhu, et al. Commun Integr Biol. 2010 Jan-Feb;3(1):12-17. PMC2881233, F1
Text mining of the figure suggests these Homo sapiens genes: PLCB4, PLCB3, PLCG2, PLCB2, ARC, PLCG1, PLCD3, RYR1, CTNNBIP1, PLCD1, PLCB1, PLCE1, PLCD4, PLCZ1

Caption: The proposed role for two-pore channels in integrative Ca2+signaling. Flow chart shows pathways for NAADP, cADPR and IP3 production and their effects on intracellular Ca2+. The drawings at the bottom depict elementary Ca2+ signals generated by TPCs (left, lighter color and higher position for higher Ca2+ concentrations) and global Ca2+ signals generated by activating IP3Rs and/or RyRs (right). Red dashed lines indicate alternative pathways. The green pathway on the left shows an alternative consequence of TPC-mediated Ca2+ release. ARC, ADP-ribose cyclase, including CD38, PLC, phospholipase C, Ψ, membrane potential. ICa, Ca2+ current through plasma membrane.
